EC 2.3.1.48: histone acetyltransferase (BRENDA) (part 8 of 26)

Inhibitors (-):
- 5-chloroisothiazoline inhibitors: design, synthesis and study of inhibitory potencies and inhibition of cell growth, molecular modeling, overview; N-methyl-5-chloroisothiazolone/N-methylisothiazolone in a ratio of 3:1 in Kathon TM CG, a preservative in cosmetics, that inhibits PCAF and the growth of cell lines A2780 and HEK-293; Homo sapiens [Dekker 2009]
- HBO1 dissociation from origins is either triggered by proteolytic degradation of a key licensing cofactor or by post-translational event(s) induced by HU and/or actinomycin D treatment(s); Homo sapiens [Miotto 2008]
- PPARgamma suppresses eotaxin, an NF-kappaB target, gene expression by direct inhibition of p65-associated HAT activity, for example, by competing with p65 for limited amounts of CBP and/or by recruiting HDAC to the p65-HAT complex; Mammalia [Calao 2008]
- although downregulation of UHRF1 by RNA interference enhances Tip60 expression, a significant decrease of the level of acetylated H2AK5 is observed; Homo sapiens [Achour 2009]
- analysis of KATi, bisubstrate analogues, natural compounds and synthetic derivatives, mechanism of action, structure-activity relationships, and pharmacokinetic/pharmacodynamic properties, overview; analysis of KATi, bisubstrate analogues, natural compounds and synthetic derivatives, mechanism of action, structure-activity relationships, and pharmacokinetic/pharmacodynamic properties, overview; analysis of KATi, bisubstrate analogues, natural compounds and synthetic derivatives, mechanism of action, structure-activity relationships, and pharmacokinetic/pharmacodynamic properties, overview; Drosophila melanogaster [Fiorentino 2018]
- analysis of KATi, bisubstrate analogues, natural compounds and synthetic derivatives, mechanism of action, structure-activity relationships, and pharmacokinetic/pharmacodynamic properties, overview; analysis of KATi, bisubstrate analogues, natural compounds and synthetic derivatives, mechanism of action, structure-activity relationships, and pharmacokinetic/pharmacodynamic properties, overview; analysis of KATi, bisubstrate analogues, natural compounds and synthetic derivatives, mechanism of action, structure-activity relationships, and pharmacokinetic/pharmacodynamic properties, overview; analysis of KATi, bisubstrate analogues, natural compounds and synthetic derivatives, mechanism of action, structure-activity relationships, and pharmacokinetic/pharmacodynamic properties, overview; analysis of KATi, bisubstrate analogues, natural compounds and synthetic derivatives, mechanism of action, structure-activity relationships, and pharmacokinetic/pharmacodynamic properties, overview; Saccharomyces cerevisiae [Fiorentino 2018]
- analysis of KATi, bisubstrate analogues, natural compounds and synthetic derivatives, mechanism of action, structure-activity relationships, and pharmacokinetic/pharmacodynamic properties, overview; analysis of KATi, bisubstrate analogues, natural compounds and synthetic derivatives, mechanism of action, structure-activity relationships, and pharmacokinetic/pharmacodynamic properties, overview; analysis of KATi, bisubstrate analogues, natural compounds and synthetic derivatives, mechanism of action, structure-activity relationships, and pharmacokinetic/pharmacodynamic properties, overview; analysis of KATi, bisubstrate analogues, natural compounds and synthetic derivatives, mechanism of action, structure-activity relationships, and pharmacokinetic/pharmacodynamic properties, overview; analysis of KATi, bisubstrate analogues, natural compounds and synthetic derivatives, mechanism of action, structure-activity relationships, and pharmacokinetic/pharmacodynamic properties, overview; analysis of KATi, bisubstrate analogues, natural compounds and synthetic derivatives, mechanism of action, structure-activity relationships, and pharmacokinetic/pharmacodynamic properties, overview; analysis of KATi, bisubstrate analogues, natural compounds and synthetic derivatives, mechanism of action, structure-activity relationships, and pharmacokinetic/pharmacodynamic properties, overview; analysis of KATi, bisubstrate analogues, natural compounds and synthetic derivatives, mechanism of action, structure-activity relationships, and pharmacokinetic/pharmacodynamic properties, overview; analysis of KATi, bisubstrate analogues, natural compounds and synthetic derivatives, mechanism of action, structure-activity relationships, and pharmacokinetic/pharmacodynamic properties, overview; analysis of KATi, bisubstrate analogues, natural compounds and synthetic derivatives, mechanism of action, structure-activity relationships, and pharmacokinetic/pharmacodynamic properties, overview; analysis of KATi, bisubstrate analogues, natural compounds and synthetic derivatives, mechanism of action, structure-activity relationships, and pharmacokinetic/pharmacodynamic properties, overview; analysis of KATi, bisubstrate analogues, natural compounds and synthetic derivatives, mechanism of action, structure-activity relationships, and pharmacokinetic/pharmacodynamic properties, overview; analysis of KATi, bisubstrate analogues, natural compounds and synthetic derivatives, mechanism of action, structure-activity relationships, and pharmacokinetic/pharmacodynamic properties, overview; analysis of KATi, bisubstrate analogues, natural compounds and synthetic derivatives, mechanism of action, structure-activity relationships, and pharmacokinetic/pharmacodynamic properties, overview. No inhibition by PU141; analysis of KATi, bisubstrate analogues, natural compounds and synthetic derivatives, mechanism of action, structure-activity relationships, and pharmacokinetic/pharmacodynamic properties, overview. No inhibition by PU141; Homo sapiens [Fiorentino 2018]
- both the acetylation and induction of the inflammatory proteins in elevated glucose levels are significantly inhibited by inhibitors of histone acetyltransferase, such as garcinol and antisense against the histone acetylase, p300; Rattus norvegicus [Kadiyala 2012]
- design, synthesis and evaluation of a set of substrate-based peptide inhibitors containing multiple binding modalities, overview. In addition to the CoA moiety and the histone H3 peptide backbone, mono- and tri-methyl marks are incorporated at Lys4 and/or Lys9 sites in the H3 peptide substrate. The biochemical assay results show that the presence of methyl group(s) on the substrate results in more potent inhibitors of Tip60, relative to the parent H3-CoA bisubstrate inhibitor, inhibitory properties of the ligands against full-length Tip60 and the HAT domain, the K4me1 and K9me3 marks contribute to the potency augmentation by interacting with the catalytic region of the enzyme. No inhibition by Ac-ARTK(me)QTARKSTGGK(Br)APRKQL, Ac-ARTKQTARKSTGGK(Sme)APRKQL and Ac-ARTKQTARK(me)3STGGK(CoA)APRKQL; Human immunodeficiency virus 1 [Yang 2014]
- effect of garcinol and its derivative on PCAF stability, overview. Isothermal titration calorimetry studies and molecular mechanisms of p300 HAT inhibition by specific and nonspecific HAT inhibitors: garcinol, isogarcinol. Residues LTK14, S1396, Y1397, G1626, and R1627 contact the inhibitors, overview; Homo sapiens [Arif 2009]
- effects of three monofluorinated phenylalanine analogs p-fluorophenylalanine, m-fluorophenylalanine, and o-fluorophenylalanine on the stability and enzymatic activity of tGCN5, overview; Tetrahymena thermophila [Voloshchuk 2009]
- high-throughput screening to discover inhibitors of histone acetyltransferase KAT6A, synthesis, and structure-activity relationship analysis, inhibition parameters and bioavailability, overview; Homo sapiens [Priebbenow 2020]
- inhibitory potencies of isothiazolones and isothiazolone-1-oxides on PCAF and growth inhibition of Hep-G2 cancer cells, overview; Homo sapiens [Ghizzoni 2009]
- inhibitory potency of N-substituted isothiazolone-based compounds, in vivo cell proliferation inhibition, overview; Homo sapiens [Stimson 2005]
- monovalent cations cause a 50% decrease in activity at an average concentration of 51 mM, divalent cations at 15 mM; Bos taurus [Wong 1985]
- no inhibition by 14, 11c, 13, 8a, and 8b; no inhibition by 2-hydroxy-5-pentylbenzoic acid, 2-hydroxy-6-(5-hydroxypentyl)benzoic acid, and (4E)-2-(4-acetylphenyl)-4-[[5-(4,5-dimethyl-2-nitrophenyl)furan-2-yl]methylidene]-5-methyl-2,4-dihydro-3H-pyrazol-3-one; Homo sapiens [Wapenaar 2015]
- no inhibition of p300 by 5-methoxy-2-methyl-1,4-naphthoquinone (RTK2, alkyl substitution of hydroxyl group), 5-ethoxy-2-methyl-1,4-naphthoquinone (RTK3, alkyl substitution of hydroxyl group), 5-isopropoxy-2-methyl-1,4-naphthoquinone (RTK4, alkyl substitution of hydroxyl group), and 5-[2-(dimethylamino)-ethoxy]-2-methyl-1,4-naphthoquinone (RTK10, N,N-dimethylamine substitution of hydroxyl group), less than 10% inhibition with 6-methyl-5,8-dioxo-5,8-dihydronaphthalen-1-yl acetate (RTK5, acetyl substitution of hydroxyl group), 6-methyl-5,8-dioxo-5,8-dihydronaphthalen-1-yl methanesulfonate (RTK6, sulfonyl substitution of hydroxyl group), 2-methyl-5-(2-piperidin-1-ylethoxy)-1,4-naphthoquinone (RTK7, piperidine substitution of hydroxyl group), 2-methyl-5-(2-morpholin-4-ylethoxy)-1,4-naphthoquinone (RTK8, morpholine substitution of hydroxyl group), and ethyl [(6-methyl-5,8-dioxo-5,8-dihydronaphthalen-1-yl)-oxy]acetate (RTK9, ester substitution of hydroxyl group); Homo sapiens [Ravindra 2009]
- protein factors such as E1A and Nap1 can modulate p300/CBP HAT activity; Saccharomyces cerevisiae [Berndsen 2008]
- relative inhibition of p300, CBP, GCN5, and PCAF, overview; Homo sapiens [Mai 2009]
- screening for small molecule inhibitors reducing the cell growth, overview; Homo sapiens, Saccharomyces cerevisiae [Mai 2006]
- some (thiazol-2-yl)hydrazones act as antiprotozoal, antifungal and anti-MAO agents and as well as Gcn5 HAT inhibitors; Homo sapiens [Carradori 2014]
- synthesis of a novel series of thiazole-based histone acetyltransferase inhibitors active both in vitro and in vivo, overview; Homo sapiens, Saccharomyces cerevisiae [Secci 2014]
- the enzyme is not inhibited by xyloside-primed GAG chains; Homo sapiens [Thorsheim 2016]
- (1E,4Z,6E)-1,7-bis(3-bromo-4-hydroxyphenyl)-5-hydroxyhepta-1,4,6-trien-3-one (cinnamoyl-II); Homo sapiens [Huang 2019]
- (1E,4Z,6E)-5-hydroxy-1,7-bis(4-hydroxyphenyl)hepta-1,4,6-trien-3-one (BDMC); Homo sapiens [Huang 2019]
- (1E,4Z,6E)-5-hydroxy-1-(4-hydroxy-3-methoxyphenyl)-7-(4-hydroxyphenyl)hepta-1,4,6-trien-3-one (DMC); Homo sapiens [Huang 2019]
- (2-ethoxypropoxy)benzene; Homo sapiens [Huang 2019]
- (2E)-2-(ethoxycarbonyl)heptadec-2-enoic acid; Homo sapiens [Fiorentino 2018]
- (2E)-2-(ethoxycarbonyl)hexadec-2-enoic acid; Homo sapiens [Fiorentino 2018]
- (2E)-2-acetylhexadec-2-enoic acid; Homo sapiens [Huang 2019]
- (2E)-2-acetylpentadec-2-enoic acid; Homo sapiens [Huang 2019]
- (2E,6E)-2,6-bis[(3,4-dihydroxyphenyl)methylidene]cyclohexan-1-one (89% residual activity at 0.1 mM); Homo sapiens [Madia 2017]
- (2E,6E)-2,6-bis[(3,5-dibromo-4-hydroxyphenyl)methylidene]cyclohexan-1-one; Homo sapiens [Huang 2019]
- (2E,6E)-2,6-bis[(3,5-dibromo-4-hydroxyphenyl)methylidene]cyclohexan-1-one (complete inhibition at 0.1 mM); Homo sapiens [Madia 2017]
- (2E,6E)-2,6-bis[(3-bromophenyl)methylidene]cyclohexan-1-one; Homo sapiens [Huang 2019]
- (2E,6E)-2,6-bis[(3-fluoro-4-hydroxyphenyl)methylidene]cyclohexan-1-one (6.3% residual activity at 0.1 mM); Homo sapiens [Madia 2017]
- (2E,6E)-2,6-bis[(4-hydroxy-3,5-dimethylphenyl)methylidene]cyclohexan-1-one; Homo sapiens [Huang 2019]
- (2E,6E)-2,6-bis[(4-hydroxy-3-iodophenyl)methylidene]cyclohexan-1-one; Homo sapiens [Huang 2019]
- (2E,6E)-2,6-bis[(4-hydroxy-3-methylphenyl)methylidene]cyclohexan-1-one (3.0% residual activity at 0.1 mM); Homo sapiens [Madia 2017]
- (2E,6E)-2,6-bis[(4-hydroxyphenyl)methylidene]cyclohexan-1-one; Homo sapiens [Huang 2019]
- (2E,6E)-2,6-bis[(4-hydroxyphenyl)methylidene]cyclohexan-1-one (28.6% residual activity at 0.1 mM); Homo sapiens [Madia 2017]
- (2E,6E)-2,6-bis[(pyridin-3-yl)methylidene]cyclohexan-1-one; Homo sapiens [Huang 2019]
- (2R)-2-[2-(4-[[(3-methyl-1-oxo-1,2-dihydrobenzo[f]quinazolin-9-yl)methyl]amino]phenyl)-2-oxoethyl]pentanedioic acid; Plasmodium falciparum [Kumar 2017]
- (2R,3S)-4-methylidene-5-oxo-2-propyltetrahydrofuran-3-carboxylic acid (i.e. butyrolactone MB-3, a GCN5 inhibitor); Homo sapiens [Mai 2009]
- (2S)-2-(5-[[(3-methyl-1-oxo-1,2-dihydrobenzo[f]quinazolin-9-yl)methyl]amino]-1-oxo-1,3-dihydro-2H-isoindol-2-yl)pentanedioic acid (ZINC36175770); Plasmodium falciparum [Kumar 2017]
- (3-oxo-1,2-benzothiazol-2(3H)-yl)(phenyl)acetic acid; Homo sapiens [Huang 2019]
- (3E,5E)-1-benzyl-3,5-bis[(3,4-dihydroxyphenyl)methylidene]piperidin-4-one (19.4% residual activity at 0.1 mM); Homo sapiens [Madia 2017]
- (3E,5E)-3,5-bis[(3,4-dihydroxyphenyl)methylidene]-1-methylpiperidin-4-one (82.4% residual activity at 0.1 mM); Homo sapiens [Madia 2017]
- (3E,5E)-3,5-bis[(3-bromo-4-hydroxyphenyl)methylidene]-4-oxopiperidin-1-ium; Homo sapiens [Huang 2019]
- (3Z,5Z)-3,5-bis[(3-bromo-4-hydroxyphenyl)methylidene]thian-4-one (7.13% residual activity at 0.1 mM); Homo sapiens [Madia 2017]
- (4-(4-((5-(4,5-dimethyl-2-nitrophenyl)furan-2-yl)methylene)-3-methyl-5-oxo-4,5-dihydro-1H-pyrazol-1-yl) phenyl)phosphonic acid; Homo sapiens [Liu 2019b]
- (4-(4-((5-(4,5-dimethyl-2-nitrophenyl)furan-2-yl)methylene)-3-methyl-5-oxo-4,5-dihydro-1H-pyrazol-1-yl)phenyl)phosphonic acid; Homo sapiens [Liu 2019b]
- (4E)-2-(4-acetylphenyl)-4-[[5-(4,5-dimethyl-2-nitrophenyl)furan-2-yl]methylidene]-5-methyl-2,4-dihydro-3H-pyrazol-3-one; Homo sapiens [Wapenaar 2015]
- (5E)-1-(3-chloro-4-methylphenyl)-5-[(2E)-3-(furan-2-yl)prop-2-en-1-ylidene]-2-sulfanylidenedihydropyrimidine-4,6(1H,5H)-dione; Homo sapiens [Liu 2019b]
- (E)-4-(2-(5,6-dimethylbenzo[d]thiazol-2-yl)vinyl)-N,N-diethylbenzenesulfonamide; Homo sapiens [Huang 2019]
- (E)-4-(2-(5,6-dimethylbenzo[d]thiazol-2-yl)vinyl)-N,N-diethylbenzenesulfonamide (96% inhibition at 0.1 mM); Homo sapiens [Zhang 2018b]
- (E)-4-(2-(5-bromobenzo[d]thiazol-2-yl)vinyl)-N,N-diethylbenzenesulfonamide; Homo sapiens [Huang 2019]
- (E)-4-(2-(5-bromobenzo[d]thiazol-2-yl)vinyl)-N,N-diethylbenzenesulfonamide (82% inhibition at 0.1 mM); Homo sapiens [Zhang 2018b]
- (E)-4-(2-(5-chlorobenzo[d]thiazol-2-yl)vinyl)-N,N-diethylbenzenesulfonamide; Homo sapiens [Huang 2019]
- (E)-4-(2-(5-chlorobenzo[d]thiazol-2-yl)vinyl)-N,N-diethylbenzenesulfonamide (89% inhibition at 0.1 mM); Homo sapiens [Zhang 2018b]
- (E)-4-(2-(6-bromobenzo[d]thiazol-2-yl)vinyl)-N,N-diethylbenzenesulfonamide; Homo sapiens [Huang 2019]
- (E)-4-(2-(6-bromobenzo[d]thiazol-2-yl)vinyl)-N,N-diethylbenzenesulfonamide (21% inhibition at 0.1 mM); Homo sapiens [Zhang 2018b]
- (E)-4-(2-(benzo[d]thiazol-2-yl)vinyl)-2-chloro-N,N-diethylbenzenesulfonamide; Homo sapiens [Huang 2019]
- (E)-4-(2-(benzo[d]thiazol-2-yl)vinyl)-2-chloro-N,N-diethylbenzenesulfonamide (12% inhibition at 0.1 mM); Homo sapiens [Zhang 2018b]
- (E)-4-(2-(benzo[d]thiazol-2-yl)vinyl)-N,N-diethyl-2-fluorobenzenesulfonamide; Homo sapiens [Huang 2019]
- (E)-4-(2-(benzo[d]thiazol-2-yl)vinyl)-N,N-diethyl-2-fluorobenzenesulfonamide (18% inhibition at 0.1 mM; 28% inhibition at 0.1 mM); Homo sapiens [Zhang 2018b]
- (E)-4-(2-(benzo[d]thiazol-2-yl)vinyl)-N,N-diethyl-2-methylbenzenesulfonamide; Homo sapiens [Huang 2019]
- (E)-4-(2-(benzo[d]thiazol-2-yl)vinyl)-N,N-diethyl-2-methylbenzenesulfonamide (30% inhibition at 0.1 mM); Homo sapiens [Zhang 2018b]
- (E)-4-(2-(benzo[d]thiazol-2-yl)vinyl)-N,N-diethylbenzenesulfonamide; Homo sapiens [Huang 2019]
- (E)-4-(2-(benzo[d]thiazol-2-yl)vinyl)-N,N-diethylbenzenesulfonamide (competitive inhibition, complete inhibition at 0.1 mM); Homo sapiens [Zhang 2018b]
- (E)-4-(2-(benzo[d]thiazol-2-yl)vinyl)-N,N-dimethylbenzenesulfonamide; Homo sapiens [Huang 2019]
- (E)-4-(2-(benzo[d]thiazol-2-yl)vinyl)-N,N-dimethylbenzenesulfonamide (14% inhibition at 0.1 mM); Homo sapiens [Zhang 2018b]
- (E)-4-(2-(benzo[d]thiazol-2-yl)vinyl)-N-(4-methoxyphenyl)benzenesulfonamide; Homo sapiens [Huang 2019]
- (E)-4-(2-(benzo[d]thiazol-2-yl)vinyl)-N-(4-methoxyphenyl)benzenesulfonamide (28% inhibition at 0.1 mM); Homo sapiens [Zhang 2018b]
- (E)-4-(2-(benzo[d]thiazol-2-yl)vinyl)-N-(4-methylbenzyl)benzenesulfonamide; Homo sapiens [Huang 2019]
- (E)-4-(2-(benzo[d]thiazol-2-yl)vinyl)-N-(4-methylbenzyl)benzenesulfonamide (33% inhibition at 0.1 mM); Homo sapiens [Zhang 2018b]
- (E)-4-(2-(benzo[d]thiazol-2-yl)vinyl)-N-benzylbenzenesulfonamide; Homo sapiens [Huang 2019]
- (E)-4-(2-(benzo[d]thiazol-2-yl)vinyl)-N-benzylbenzenesulfonamide (11% inhibition at 0.1 mM); Homo sapiens [Zhang 2018b]
- (E)-4-(2-(benzo[d]thiazol-2-yl)vinyl)-N-phenylbenzenesulfonamide; Homo sapiens [Huang 2019]
- (E)-4-(2-(benzo[d]thiazol-2-yl)vinyl)-N-phenylbenzenesulfonamide (25% inhibition at 0.1 mM); Homo sapiens [Zhang 2018b]
- (E)-N,N-diethyl-4-(2-(5-fluorobenzo[d]thiazol-2-yl)vinyl)benzenesulfonamide; Homo sapiens [Huang 2019]
- (E)-N,N-diethyl-4-(2-(5-fluorobenzo[d]thiazol-2-yl)vinyl)benzenesulfonamide (84% inhibition at 0.1 mM); Homo sapiens [Zhang 2018b]
- (E)-N,N-diethyl-4-(2-(5-methoxybenzo[d]thiazol-2-yl)vinyl)benzenesulfonamide; Homo sapiens [Huang 2019]
- (E)-N,N-diethyl-4-(2-(5-methoxybenzo[d]thiazol-2-yl)vinyl)benzenesulfonamide (13% inhibition at 0.1 mM); Homo sapiens [Zhang 2018b]
- (E)-N,N-diethyl-4-(2-(5-methylbenzo[d]thiazol-2-yl)vinyl)benzenesulfonamide; Homo sapiens [Huang 2019]
- (E)-N,N-diethyl-4-(2-(5-methylbenzo[d]thiazol-2-yl)vinyl)benzenesulfonamide (14% inhibition at 0.1 mM); Homo sapiens [Zhang 2018b]
- (NH4)2SO4 (competitive against both acetyl-CoA and histones); Bos taurus [Wong 1985]
- 1,1'-(1,4-phenylene)bis[3-(butylsulfanyl)pyrrolidine-2,5-dione]; Homo sapiens [Huang 2019]
- 1,3-dibenzyl-5-[(4-hydroxy-2,6-dimethylphenyl)methylidene]-1,3-diazinane-2,4,6-trione; Homo sapiens [Huang 2019]
- 1,3-dibenzyl-5-[(4-hydroxyphenyl)methylidene]-1,3-diazinane-2,4,6-trione; Homo sapiens [Huang 2019]
- 1,7-bis(3-bromo-4-hydroxyphenyl)-1,6-heptadiene-3,5-dione; Homo sapiens [Costi 2007]
- 1-(2-pentylphenyl)ethan-1-ol; Homo sapiens [Huang 2019]
- 1-(2-pentylphenyl)ethan-1-one; Homo sapiens [Huang 2019]
- 1-(4-(3-nitrophenyl)thiazol-2-yl)-2-(propan-2-ylidene)hydrazine; Homo sapiens [Carradori 2014]
- 1-(4-(4-chlorophenyl)thiazol-2-yl)-2-(propan-2-ylidene)hydrazine (i.e. BF1, shows substrate selectivity for histone H3 acetylation and inhibitory activity in vitro on recombinant HATs Gcn5 and p300. Both global acetylation of histone H3 and specific acetylation at lysine 18 (H3AcK18) are lowered by BF1 treatment); Homo sapiens, Saccharomyces cerevisiae [Secci 2014]
- 1-(S-coenzyme A)hex-5-ene; Bos taurus [Cullis 1982]
- 1-(S-coenzyme A)propan-2-one; Bos taurus [Cullis 1982]
- 1-benzyl-3,5-bis[(E)-3-bromo-4-hydroxybenzylidene]piperidin-4-one (81.6% residual activity at 0.1 mM); Homo sapiens [Madia 2017]
- 10-(benzyloxy)-2,3,11-trimethoxy-6,7-dihydro-5H-isoquinolino[3,2-a][2]benzazepin-8-ium chloride; Homo sapiens [Huang 2019]
- 13,14 disulfoxyisogarcinol (LTK-19); Homo sapiens [Huang 2019]
- 14-isopropoxyisogarcinol (LTK-13); Homo sapiens [Huang 2019]
- 14-methoxyisogarcinol (LTK-14); Homo sapiens [Huang 2019]
- 2'-chloro-N'-(phenylsulfonyl)biphenyl-3-carbohydrazide; Mus musculus [Leaver 2019]
- 2'-fluoro-N'-(phenylsulfonyl)biphenyl-3-carbohydrazide; Mus musculus [Leaver 2019]
- 2'-methoxy-N'-(phenylsulfonyl)biphenyl-3-carbohydrazide; Mus musculus [Leaver 2019]
- 2,2-dimethyl-5-tetradecyl-1,3-dioxane-4,6-dione; Homo sapiens [Huang 2019]
- 2,2-dimethyl-5-tetradecylidene-1,3-dioxane-4,6-dione; Homo sapiens [Huang 2019]
- 2,3,11,12-tetramethoxy-6,7-dihydro-5H-isoquinolino[3,2-a][2]benzazepin-8-ium methanesulfonate; Homo sapiens [Huang 2019]
- 2,3,11-trimethoxy-10-[(4-nitrophenyl)methoxy]-6,7-dihydro-5H-isoquinolino[3,2-a][2]benzazepin-8-ium bromide; Homo sapiens [Huang 2019]
- 2,3-difluoro-N'-(2-fluorobenzene-1-sulfonyl)-5-(pyridin-2-yl)benzohydrazide (WM-1119); Homo sapiens [Huang 2019]
- 2,3-difluoro-N'-(3-methyl-5-(1H-pyrazol-1-yl)benzoyl)benzenesulfonohydrazide; Homo sapiens [Priebbenow 2020]
- 2,4-difluoro-N'-(3-methyl-5-(1H-pyrazol-1-yl)benzoyl)benzenesulfonohydrazide; Homo sapiens [Priebbenow 2020]
- 2,5-bis[(E)-3-bromo-4-hydroxybenzylidene]cyclopentan-1-one (41.2% residual activity at 0.1 mM); Homo sapiens [Madia 2017]
- 2,5-dihydroxy-3-undecylcyclohexa-2,5-diene-1,4-dione; Plasmodium falciparum [Kumar 2017]
- 2,5-diphenylisothiazol-3(2H)-one; Homo sapiens [Gorsuch 2009]
- 2,6-bis(3,4-dibromobenzylidene)cyclohexan-1-one (85.1% residual activity at 0.1 mM); Homo sapiens [Madia 2017]
- 2,6-bis(3-bromo-4-hydroxybenzylidene)cyclohexanone; Homo sapiens [Costi 2007]
- 2,6-bis(3-bromo-4-hydroxybenzylidene)cyclohexanone (RC56, cinnamoyl-III); Homo sapiens [Huang 2019]
- 2,6-bis(3-bromo-4-hydroxybenzylidene)cyclohexanone (RC56, specific inhibitor, complete inhibition at 0.1 mM); Homo sapiens [Madia 2017]
- 2,6-bis(3-chloro-4-hydroxybenzylidene)cyclohexan-1-one (7.7% residual activity at 0.1 mM); Homo sapiens [Madia 2017]
- 2,6-bis(3-chloro-5-fluoro-4-hydroxybenzylidene)cyclohexan-1-one (41.1% residual activity at 0.1 mM); Homo sapiens [Madia 2017]
- 2,6-bis(4-hydroxy-3-iodobenzylidene)cyclohexan-1-one (5.8% residual activity at 0.1 mM); Homo sapiens [Madia 2017]
- 2,6-bis[(6-hydroxy-1,1'-biphenyl-3-yl)methylene]cyclohexan-1-one (92.2% residual activity at 0.1 mM); Homo sapiens [Madia 2017]
- 2,6-difluoro-N'-(3-methyl-5-(1H-pyrazol-1-yl)benzoyl)benzenesulfonohydrazide; Homo sapiens [Priebbenow 2020]
- 2-(1,3-benzothiazol-2-yl)-1,2-benzothiazol-3(2H)-one; Homo sapiens [Huang 2019]
- 2-(2-[[(1S)-3-(5-[[5-(3-carbamimidamidopropyl)-3,6-dioxopiperazin-2-yl]methyl]-2-hydroxyphenoxy)-1-carboxypropyl]amino]-2-oxoethyl)-2-hydroxybutanedioic acid (NK13650B); Homo sapiens [Huang 2019]
- 2-(2-cyclopentylidenehydrazinyl)-4-(3-methoxyphenyl)-1,3-thiazole; Homo sapiens [Carradori 2014]
- 2-(2-cyclopentylidenehydrazinyl)-4-(3-nitrophenyl)-1,3-thiazole; Homo sapiens [Carradori 2014]
- 2-(2-cyclopentylidenehydrazinyl)-4-(4-fluorophenyl)-1,3-thiazole; Homo sapiens [Carradori 2014, Huang 2019]
- 2-(2-cyclopentylidenehydrazinyl)-4-(4-methoxyphenyl)-1,3-thiazole; Homo sapiens [Carradori 2014]
- 2-(2-cyclopentylidenehydrazinyl)-4-phenyl-1,3-thiazole; Homo sapiens [Carradori 2014]
- 2-(2-pyridyl)-isothiazol-3(2H)-one; Homo sapiens [Gorsuch 2009]
- 2-(3,5-difluoro-4-hydroxyphenyl)-4-((5-(4,5-dimethyl-2-(trifluoromethyl)phenyl)furan-2-yl)methylene)-5-methyl-2,4-dihydro-3H-pyrazol-3-one; Homo sapiens [Liu 2019b]
- 2-(3,5-difluoro-4-hydroxyphenyl)-4-((5-(4,5-dimethyl-2-nitrophenyl)furan-2-yl)methylene)-5-methyl-2,4-dihydro-3H-pyrazol-3-one; Homo sapiens [Liu 2019b]
- 2-(3,5-difluoro-4-hydroxyphenyl)-5-methyl-4-((5-(2-(trifluoromethoxy)phenyl)furan-2-yl)methylene)-2,4-dihydro-3H-pyrazol-3-one; Homo sapiens [Liu 2019b]
- 2-(3,5-difluoro-4-hydroxyphenyl)-5-methyl-4-((5-(3-oxo-2,3-dihydro-1H-inden-4-yl)furan-2-yl)methylene)-2,4-dihydro-3H-pyrazol-3-one; Homo sapiens [Liu 2019b]
- 2-(3-chloro-4-fluorophenyl)isothiazol-3(2H)-one; Homo sapiens [Dekker 2009]
- 2-(3-fluoro-5-(2-((2-fluorophenyl)sulfonyl)hydrazinecarbonyl)-phenyl)pyridine 1-Oxide; Homo sapiens [Priebbenow 2020]
- 2-(3-methoxyphenyl)isothiazolo[5,4-b]pyridin-3(2H)-one (antiproliferative effects in cancer cells, GI50 value 0.007 mM with SK-N-SH cell); Homo sapiens [Furdas 2011]
- 2-(3-oxo-1,2-benzothiazol-2(3H)-yl)-N-(1,3-thiazol-2-yl)acetamide; Homo sapiens [Huang 2019]
- 2-(3-pyridyl)-isothiazol-3(2H)-one; Homo sapiens [Gorsuch 2009]
- 2-(4,6-dimethyl-3-oxo[1,2]thiazolo[5,4-b]pyridin-2(3H)-yl)ethyl ethylcarbamate; Homo sapiens [Huang 2019]
- 2-(4-(2H-tetrazol-5-yl) phenyl)-4-((5-(4,5-dimethyl-2-nitrophenyl)furan-2-yl)methylene)-5-methyl-2,4-dihydro-3H-pyrazol-3-one; Homo sapiens [Liu 2019b]
- 2-(4-(2H-tetrazol-5-yl)phenyl)-4-((5-(4,5-dimethyl-2-nitrophenyl)furan-2-yl)methylene)-5-methyl-2,4-dihydro-3H-pyrazol-3-one; Homo sapiens [Liu 2019b]
- 2-(4-(trifluoromethyl)benzyl)isothiazolo[5,4-b]pyridin-3(2H)-one (antiproliferative effects in cancer cells, GI50 value 0.0005 mM with SK-N-SH cell, 0.030 mM with MCF-7 cell); Homo sapiens [Furdas 2011]
- 2-(4-[2-[3-(4-chlorophenyl)-5-(3,4-dimethoxyphenyl)-4,5-dihydro-1H-pyrazol-1-yl]-1,3-thiazol-4-yl]phenyl)-1H-isoindole-1,3(2H)-dione; Homo sapiens [Huang 2019]
- 2-(4-[2-[5-(3,4-dimethoxyphenyl)-3-(thiophen-2-yl)-4,5-dihydro-1H-pyrazol-1-yl]-1,3-thiazol-4-yl]phenyl)-1H-isoindole-1,3(2H)-dione; Homo sapiens [Huang 2019]
- 2-(4-[2-[5-(furan-2-yl)-3-(4-methoxyphenyl)-4,5-dihydro-1H-pyrazol-1-yl]-1,3-thiazol-4-yl]phenyl)-1H-isoindole-1,3(2H)-dione; Homo sapiens [Huang 2019]
- 2-(4-bromophenyl)-5-nitro[1,2]thiazolo[5,4-b]pyridin-3(2H)-one; Homo sapiens [Liu 2019b]
- 2-(4-dimethylaminoaniline)-isothiazol-3(2H)-one; Homo sapiens [Gorsuch 2009]
- 2-(4-fluorophenyl)[1,2]thiazolo[5,4-b]pyridin-3(2H)-one (PU139); Homo sapiens [Huang 2019]
- 2-(4-fluorophenyl)isothiazolo[5,4-b]pyridin-3(2H)-one (antiproliferative effects in cancer cells, GI50 value 0.010 mM with SK-N-SH cell, 0.037 mM with MCF-7 cell); Homo sapiens [Furdas 2011]
- 2-(4-methylphenyl)isothiazolo[5,4-b]pyridin-3(2H)-one (antiproliferative effects in cancer cells, GI50 value 0.006 mM with SK-N-SH cell); Homo sapiens [Furdas 2011]
- 2-(4-morpholinoaniline)-isothiazol-3(2H)-one; Homo sapiens [Gorsuch 2009]
- 2-(4-pyridyl)-isothiazol-3(2H)-one; Homo sapiens [Gorsuch 2009]
- 2-(6,7-dihydroxynaphthyl) beta-D-xylopyranoside (less than 50% residual activity at 0.1 mM); Homo sapiens [Thorsheim 2016]
- 2-(6,7-dimethoxynaphthyl) beta-D-xylopyranoside (about 80% residual activity at 0.1 mM); Homo sapiens [Thorsheim 2016]
- 2-(6-fluoro-3-oxo-1,2-benzothiazol-2(3H)-yl)-N-(4-phenyl-1,3-thiazol-2-yl)acetamide; Homo sapiens [Huang 2019]
- 2-(6-hydroxy-7-methoxy-naphthyl) beta-D-xylopyranoside (less than 50% residual activity at 0.1 mM); Homo sapiens [Thorsheim 2016]
- 2-(7-hydroxy-6-methoxy-naphthyl) beta-D-xylopyranoside (about 55% residual activity at 0.1 mM); Homo sapiens [Thorsheim 2016]
- 2-(dimethylamino)-6-pentadecylpyrimidin-4(3H)-one; Homo sapiens [Huang 2019]
- 2-(dimethylamino)-6-tetradecylpyrimidin-4(3H)-one; Homo sapiens [Huang 2019]
- 2-(dimethylamino)-6-tridecylpyrimidin-4(3H)-one; Homo sapiens [Huang 2019]
- 2-(heptylsulfanyl)-1-(2-hydroxyphenyl)ethan-1-one; Homo sapiens [Wapenaar 2015]
- 2-(hexylsulfanyl)-1-(2-hydroxyphenyl)ethan-1-one; Homo sapiens [Huang 2019]
- 2-(methylsulfanyl)-6-tridecylpyrimidin-4(3H)-one; Homo sapiens [Huang 2019]
- 2-(phenyl)-isothiazolo[5,4-b]pyridin-3(2H)-one; Homo sapiens [Gorsuch 2009]
- 2-(S-coenzyme A)acetaldehyde; Bos taurus [Cullis 1982]
- 2-(S-coenzyme A)acetic acid; Bos taurus [Cullis 1982]
- 2-(S-coenzyme A)acetic acid thiophenyl ester; Bos taurus [Cullis 1982]
- 2-[(1E)-1-[2-[4-(4-chlorophenyl)-1,3-thiazol-2-yl]hydrazinylidene]ethyl]pyridine; Homo sapiens [Carradori 2014]
- 2-[(1Z)-1-[(3E)-3-[2-[4-(4-chlorophenyl)-1,3-thiazol-2-yl]hydrazinylidene]cyclopentylidene]ethyl]pyridine; Homo sapiens [Huang 2019]
- 2-[(3,4-dichlorophenyl)methyl]-1H-1l4-[1,2]thiazolo[5,4-b]pyridine-1,3(2H)-dione; Homo sapiens [Huang 2019]
- 2-[(3,4-dichlorophenyl)methyl]-1H-1l6-[1,2]thiazolo[5,4-b]pyridine-1,1,3(2H)-trione; Homo sapiens [Huang 2019]
- 2-[(4-bromophenyl)methyl]-5-methyl[1,2]thiazolo[5,4-b]pyridin-3(2H)-one (NSC694614); Homo sapiens [Huang 2019]
- 2-[(4-methoxyphenyl)methyl]-5-nitro[1,2]thiazolo[5,4-b]pyridin-3(2H)-one (NSC694622); Homo sapiens [Huang 2019]
- 2-[2-(4-heptylphenyl)ethyl]-6-hydroxybenzoic acid; Homo sapiens [Fiorentino 2018]
- 2-[2-(4-heptylphenyl)ethyl]-6-hydroxybenzoic acid (complete inhibition at 0.05 mM); Homo sapiens [Zhang 2018b]
- 2-[4-(4-methylphenyl)-1,3-thiazol-2-yl]-1,2-benzothiazol-3(2H)-one; Homo sapiens [Huang 2019]
- 2-[[4-(trifluoromethyl)phenyl]methyl][1,2]thiazolo[5,4-b]pyridin-3(2H)-one (PU141); Homo sapiens [Huang 2019]
- 2-butyl-6-hydroxybenzoic acid; Homo sapiens [Wapenaar 2015, Huang 2019]
- 2-chloro-4-[5-[(E)-[3-[2-(4-methylanilino)-2-oxoethyl]-2,4-dioxo-1,3-thiazolidin-5-ylidene]methyl]furan-2-yl]benzoic acid (C375); Homo sapiens [Huang 2019]
- 2-chloro-N'-(naphthalen-2-ylsulfonyl)benzohydrazide; Mus musculus [Leaver 2019]
- 2-cyano-N'-(2-fluorobenzoyl)benzenesulfonohydrazide; Mus musculus [Leaver 2019]
- 2-decyl-4-hydroxyquinoline-3-carboxylic acid; Homo sapiens [Mai 2009]
- 2-decyl-6-hydroxybenzoic acid (88% inhibition at 0.05 mM); Homo sapiens [Wapenaar 2015]
- 2-dodecylmalonate (compound induces hyperacetylation of specific lysine residues of histone H3, in particular residues K9 and K18, and raises the level of pan-acetylated H4. Compound inhibits the acetylation of all the other H3 and H4 lysines, with the exception of residue K8Ac of histone H4); Homo sapiens [Milite 2011]
- 2-ethylisothiazol-3(2H)-one; Homo sapiens [Dekker 2009]
- 2-fluoro-3-hydroxy-N'-(3-methyl-5-(1H-pyrazol-1-yl)benzoyl)benzenesulfonohydrazide; Homo sapiens [Priebbenow 2020]
- 2-fluoro-3-methyl-N'-(3-methyl-5-(1H-pyrazol-1-yl)benzoyl)benzenesulfonohydrazide; Homo sapiens [Priebbenow 2020]
- 2-fluoro-4-methyl-N'-(3-methyl-5-(1H-pyrazol-1-yl)benzoyl)benzenesulfonohydrazide; Homo sapiens [Priebbenow 2020]
- 2-fluoro-5-hydroxy-N'-(3-methyl-5-(1H-pyrazol-1-yl)benzoyl)benzenesulfonohydrazide; Homo sapiens [Priebbenow 2020]
- 2-fluoro-5-methoxy-N'-(3-methyl-5-(1H-pyrazol-1-yl)benzoyl)benzenesulfonohydrazide; Homo sapiens [Priebbenow 2020]
- 2-fluoro-5-methyl-N'-(3-methyl-5-(1H-pyrazol-1-yl)benzoyl)benzenesulfonohydrazide; Homo sapiens [Priebbenow 2020]

References:
[Cullis 1982] Cullis, P.M.; Wolfenden, R.; Cousens, L.S.; Alberts, B.M. Inhibition of histone acetylation by N-[2-(S-coenzyme A)acetyl] spermidine amide, a multisubstrate analog (1982), J. Biol. Chem., 257, 12165-12169.
[Wong 1985] Wong, L.J.; Patton, W.F. Salt inhibition of nuclear histone acetyltransferase from calf thymus (1985), Int. J. Biochem., 17, 123-126.
[Mai 2006] Mai, A.; Rotili, D.; Tarantino, D.; Ornaghi, P.; Tosi, F.; Vicidomini, C.; Sbardella, G.; Nebbioso, A.; Miceli, M.; Altucci, L.; Filetici, P. Small-molecule inhibitors of histone acetyltransferase activity: identification and biological properties (2006), J. Med. Chem., 49, 6897-6907.
[Stimson 2005] Stimson, L.; Rowlands, M.G.; Newbatt, Y.M.; Smith, N.F.; Raynaud, F.I.; Rogers, P.; Bavetsias, V.; Gorsuch, S.; Jarman, M.; Bannister, A.; Kouzarides, T.; McDonald, E.; Workman, P.; Aherne, G.W. Isothiazolones as inhibitors of PCAF and p300 histone acetyltransferase activity (2005), Mol. Cancer Ther., 4, 1521-1532.
[Costi 2007] Costi, R.; Di Santo, R.; Artico, M.; Miele, G.; Valentini, P.; Novellino, E.; Cereseto, A. Cinnamoyl compounds as simple molecules that inhibit p300 histone acetyltransferase (2007), J. Med. Chem., 50, 1973-1977.
[Achour 2009] Achour, M.; Fuhrmann, G.; Alhosin, M.; Ronde, P.; Chataigneau, T.; Mousli, M.; Schini-Kerth, V.B.; Bronner, C. UHRF1 recruits the histone acetyltransferase Tip60 and controls its expression and activity (2009), Biochem. Biophys. Res. Commun., 390, 523-528.
[Mai 2009] Mai, A.; Rotili, D.; Tarantino, D.; Nebbioso, A.; Castellano, S.; Sbardella, G.; Tini, M.; Altucci, L. Identification of 4-hydroxyquinolines inhibitors of p300/CBP histone acetyltransferases (2009), Bioorg. Med. Chem. Lett., 19, 1132-1135.
[Voloshchuk 2009] Voloshchuk, N.; Zhu, A.Y.; Snydacker, D.; Montclare, J.K. Positional effects of monofluorinated phenylalanines on histone acetyltransferase stability and activity (2009), Bioorg. Med. Chem. Lett., 19, 5449-5451.
[Dekker 2009] Dekker, F.J.; Ghizzoni, M.; van der Meer, N.; Wisastra, R.; Haisma, H.J. Inhibition of the PCAF histone acetyl transferase and cell proliferation by isothiazolones (2009), Bioorg. Med. Chem., 17, 460-466.
[Gorsuch 2009] Gorsuch, S.; Bavetsias, V.; Rowlands, M.G.; Aherne, G.W.; Workman, P.; Jarman, M.; McDonald, E. Synthesis of isothiazol-3-one derivatives as inhibitors of histone acetyltransferases (HATs) (2009), Bioorg. Med. Chem., 17, 467-474.
[Berndsen 2008] Berndsen, C.E.; Denu, J.M. Catalysis and substrate selection by histone/protein lysine acetyltransferases (2008), Curr. Opin. Struct. Biol., 18, 682-689.
[Ghizzoni 2009] Ghizzoni, M.; Haisma, H.J.; Dekker, F.J. Reactivity of isothiazolones and isothiazolone-1-oxides in the inhibition of the PCAF histone acetyltransferase (2009), Eur. J. Med. Chem., 44, 4855-4861.
[Miotto 2008] Miotto, B.; Struhl, K. HBO1 histone acetylase is a coactivator of the replication licensing factor Cdt1 (2008), Genes Dev., 22, 2633-2638.
[Ravindra 2009] Ravindra, K.C.; Selvi, B.R.; Arif, M.; Reddy, B.A.; Thanuja, G.R.; Agrawal, S.; Pradhan, S.K.; Nagashayana, N.; Dasgupta, D.; Kundu, T.K. Inhibition of lysine acetyltransferase KAT3B/p300 activity by a naturally occurring hydroxynaphthoquinone, plumbagin (2009), J. Biol. Chem., 284, 24453-24464.
[Arif 2009] Arif, M.; Pradhan, S.K.; Thanuja, G.R.; Vedamurthy, B.M.; Agrawal, S.; Dasgupta, D.; Kundu, T.K. Mechanism of p300 specific histone acetyltransferase inhibition by small molecules (2009), J. Med. Chem., 52, 267-277.
[Calao 2008] Calao, M.; Burny, A.; Quivy, V.; Dekoninck, A.; Van Lint, C. A pervasive role of histone acetyltransferases and deacetylases in an NF-kappaB-signaling code (2008), Trends Biochem. Sci., 33, 339-349.
[Furdas 2011] Furdas, S.D.; Shekfeh, S.; Bissinger, E.M.; Wagner, J.M.; Schlimme, S.; Valkov, V.; Hendzel, M.; Jung, M.; Sippl, W. Synthesis and biological testing of novel pyridoisothiazolones as histone acetyltransferase inhibitors (2011), Bioorg. Med. Chem., 19, 3678-3689.
[Milite 2011] Milite, C.; Castellano, S.; Benedetti, R.; Tosco, A.; Ciliberti, C.; Vicidomini, C.; Boully, L.; Franci, G.; Altucci, L.; Mai, A.; Sbardella, G. Modulation of the activity of histone acetyltransferases by long chain alkylidenemalonates (LoCAMs) (2011), Bioorg. Med. Chem., 19, 3690-3701.
[Kadiyala 2012] Kadiyala, C.S.; Zheng, L.; Du, Y.; Yohannes, E.; Kao, H.Y.; Miyagi, M.; Kern, T.S. Acetylation of retinal histones in diabetes increases inflammatory proteins: effects of minocycline and manipulation of histone acetyltransferase (HAT) and histone deacetylase (HDAC) (2012), J. Biol. Chem., 287, 25869-25880.
[Secci 2014] Secci, D.; Carradori, S.; Bizzarri, B.; Bolasco, A.; Ballario, P.; Patramani, Z.; Fragapane, P.; Vernarecci, S.; Canzonetta, C.; Filetici, P. Synthesis of a novel series of thiazole-based histone acetyltransferase inhibitors (2014), Bioorg. Med. Chem., 22, 1680-1689.
[Yang 2014] Yang, C.; Ngo, L.; Zheng, Y.G. Rational design of substrate-based multivalent inhibitors of the histone acetyltransferase Tip60 (2014), ChemMedChem, 9, 537-541.
[Wapenaar 2015] Wapenaar, H.; van der Wouden, P.E.; Groves, M.R.; Rotili, D.; Mai, A.; Dekker, F.J. Enzyme kinetics and inhibition of histone acetyltransferase KAT8 (2015), Eur. J. Med. Chem., 105, 289-296.
[Carradori 2014] Carradori, S.; Rotili, D.; De Monte, C.; Lenoci, A.; D'Ascenzio, M.; Rodriguez, V.; Filetici, P.; Miceli, M.; Nebbioso, A.; Altucci, L.; Secci, D.; Mai, A. Evaluation of a large library of (thiazol-2-yl)hydrazones and analogues as histone acetyltransferase inhibitors: enzyme and cellular studies (2014), Eur. J. Med. Chem., 80, 569-578.
[Madia 2017] Madia, V.; Benedetti, R.; Barreca, M.; Ngo, L.; Pescatori, L.; Messore, A.; Pupo, G.; Saccoliti, F.; Valente, S.; Mai, A.; Scipione, L.; Zheng, Y.; Tintori, C.; Botta, M.; Cecchetti, V.; Altucci, L.; Di Santo, R.; Costi, R. Structure-activity relationships on cinnamoyl derivatives as inhibitors of p300 histone acetyltransferase (2017), ChemMedChem, 12, 1359-1368 .
[Kumar 2017] Kumar, A.; Bhowmick, K.; Vikramdeo, K.; Mondal, N.; Subbarao, N.; Dhar, S. Designing novel inhibitors against histone acetyltransferase (HAT  GCN5) of Plasmodium falciparum (2017), Eur. J. Med. Chem., 138, 26-37 .
[Zhang 2018b] Zhang, R.; Wang, J.; Zhao, L.; Liu, S.; Du, D.; Ding, H.; Chen, S.; Yue, L.; Liu, Y.C.; Zhang, C.; Liu, H.; Luo, C. Identification of novel inhibitors of histone acetyltransferase hMOF through high throughput screening (2018), Eur. J. Med. Chem., 157, 867-876 .
[Huang 2019] Huang, M.; Huang, J.; Zheng, Y.; Sun, Q. Histone acetyltransferase inhibitors An overview in synthesis, structure-activity relationship and molecular mechanism (2019), Eur. J. Med. Chem., 178, 259-286 .
[Liu 2019b] Liu, R.; Zhang, Z.; Yang, H.; Zhou, K.; Geng, M.; Zhou, W.; Zhang, M.; Huang, X.; Li, Y. Design, synthesis, and biological evaluation of a new class of histone acetyltransferase p300 inhibitors (2019), Eur. J. Med. Chem., 180, 171-190 .
[Fiorentino 2018] Fiorentino, F.; Mai, A.; Rotili, D. Lysine acetyltransferase inhibitors structure-activity relationships and potential therapeutic implications (2018), Future Med. Chem., 10, 1067-1091 .
[Thorsheim 2016] Thorsheim, K.; Persson, A.; Siegbahn, A.; Tykesson, E.; Westergren-Thorsson, G.; Mani, K.; Ellervik, U. Disubstituted naphthyl beta-D-xylopyranosides Synthesis, GAG priming, and histone acetyltransferase (HAT) inhibition (2016), Glycoconj. J., 33, 245-257 .
[Leaver 2019] Leaver, D.; Cleary, B.; Nguyen, N.; Priebbenow, D.; Lagiakos, H.; Sanchez, J.; Xue, L.; Huang, F.; Sun, Y.; Mujumdar, P.; Mudududdla, R.; Varghese, S.; Teguh, S.; Charman, S.; White, K.; Katneni, K.; Cuellar, M.; Strasser, J.; Dahlin, J.; Walters, M. Discovery of benzoylsulfonohydrazides as potent inhibitors of the histone acetyltransferase KAT6A (2019), J. Med. Chem., 62, 7146-7159 .
[Priebbenow 2020] Priebbenow, D.L.; Leaver, D.J.; Nguyen, N.; Cleary, B.; Lagiakos, H.R.; Sanchez, J.; Xue, L.; Huang, F.; Sun, Y.; Mujumdar, P.; Mudududdla, R.; Varghese, S.; Teguh, S.; Charman, S.A.; White, K.L.; Shackleford, D.M.; Katneni, K.; Cuellar, M.; Strasser, J.M.; Dahlin, J.L.; Walters, M.A.; Street, I.P.; Monahan, B.J.; Jarman, K.E.; Jousset Sabroux, H.; Falk, H.; Chung, M.C.; Hermans, S.J.; Downer, N.L.; Parker, M.W.; Voss, A.K.; Thomas, T.; Baell, J.B. Discovery of acylsulfonohydrazide-derived inhibitors of the lysine acetyltransferase, KAT6A, as potent senescence-inducing anti-cancer agents (2020), J. Med. Chem., 63, 4655-4684 .